Jiao2018 - Feedback regulation in a stem cell model with acute myeloid leukaemia (BioModels BIOMD0000000898)

Organism: Homo sapiens
Publication: PMID 29745850
Annotated as: NCIT:C82652, NCIT:C3171, NCIT:C12551

This is a mathematical model describing the hematopoietic lineages with leukemia lineages, as controlled by end-product negative feedback inhibition. Variables include hematopoietic stem cells, progenitor cells, terminally differentiated HSCs, leukemia stem cells, and terminally differentiated leukemia stem cells.

Compartments: compartment (size 1) NCIT:C12431

Species
- S_HSC: initial 10; NCIT:C12551
- A_PC: initial 0; NCIT:C12662
- D_TDSC: initial 0; NCIT:C12551; EFO:0002954
- L_LSC: initial 10; NCIT:C41069
- T_TDLC: initial 0; EFO:0002954; NCIT:C41069

Reactions
1. HSC_Self_Renewal: (nothing) => S_HSC
   rate = compartment * Function_for_HSC_Self_Renewal(p_1_D, K_1, Z_1, v_1_D, S_HSC)
   NCIT:C18081
2. HSC_Differentiation: S_HSC => 2 A_PC
   rate = compartment * Function_for_HSC_Differentiation(p_1_D, v_1_D, S_HSC)
   NCIT:C19045
3. PC_Self_Renewal: (nothing) => A_PC
   rate = compartment * Function_for_PC_Self_Renewal(p_2_D, K_2, Z_2, v_2_D, A_PC)
   NCIT:C18081
4. PC_Differentiation: A_PC => 2 D_TDSC
   rate = compartment * Function_for_PC_Differentiation(p_2_D, v_2_D, A_PC)
   NCIT:C19045
5. TDC_Apoptosis: D_TDSC => (nothing)
   rate = compartment * d_1 * D_TDSC
   NCIT:C17557
6. LSC_Self_Renewal: (nothing) => L_LSC
   rate = compartment * Function_for_LSC_Self_Renewal(p_30, K_2, Z_2, v_30, L_LSC)
   NCIT:C18081
7. LSC_Differentiation: L_LSC => 2 T_TDLC
   rate = compartment * Function_for_LSC_Differentiation(p_30, v_30, L_LSC)
   NCIT:C19045
8. TDL_Apoptosis: T_TDLC => (nothing)
   rate = compartment * d_2 * T_TDLC
   NCIT:C17557

Rules and equations
- v_2_D = v_20 / (1 + h_2 * D_TDSC^n)
- v_1_D = v_10 / (1 + h_1 * D_TDSC^n)
- Z_1 = S_HSC
- Z_2 = A_PC + L_LSC
- p_2_D = p_20 / (1 + g_2 * D_TDSC^n)
- p_1_D = p_10 / (1 + g_1 * D_TDSC^n)

Functions
- Function_for_LSC_Differentiation(p_30, v_30, L) = (1 - p_30) * v_30 * L
- Function_for_PC_Differentiation(p_2_D, v_2_D, A) = (1 - p_2_D) * v_2_D * A
- Function_for_HSC_Self_Renewal(p_1_D, K_1, Z_1, v_1_D, S) = p_1_D * (K_1 - Z_1) * v_1_D * S
- Function_for_HSC_Differentiation(p_1_D, v_1_D, S) = (1 - p_1_D) * v_1_D * S
- Function_for_PC_Self_Renewal(p_2_D, K_2, Z_2, v_2_D, A) = p_2_D * (K_2 - Z_2) * v_2_D * A
- Function_for_LSC_Self_Renewal(p_30, K_2, Z_2, v_30, L) = p_30 * (K_2 - Z_2) * v_30 * L

Parameters
p_10 = 0.45; p_20 = 0.68; p_30 = 0.8; v_10 = 0.5; v_20 = 0.72; v_30 = 0.7; d_1 = 0.275; d_2 = 0.3; g_1 = 0.03; g_2 = 0.025; h_1 = 0.2; h_2 = 0.11
m = 1; n = 1; K_1 = 1; K_2 = 1